SBML model, repository sybila/casq-fork: aeon_models model_map4_RA_map_V1 (part 2 of 3)

Created by CaSQ 1.3.1

- FN1/ITGAV_complex: level 1 if sa989 = 1; otherwise 0
   inputs: FN1_Extracellular Space (activates)
   Reference hsa04810+2335
- EGF/EGFR_complex: level 1 if sa993 = 1; otherwise 0
   inputs: EGF (activates)
   Reference hsa04010+1950
- CXCR6/ARRB1_complex: level 1 if sa1674 = 1; otherwise 0
   inputs: CXCL16 (activates)
- IL1A/IL1R1_complex: level 1 if sa981 = 1 and sa982 = 1; otherwise 0
   inputs: IL1A (activates), IL1R1 (activates)
- DOCK2/CRKL_complex: level 1 if sa1001 = 1 and sa786 = 1; otherwise 0
   inputs: DOCK2 (activates), CRKL_phosphorylated (activates)
   Reference hsa04666+1794
- IGF1/IGF1R_complex: level 1 if sa1025 = 1; otherwise 0
   inputs: IGF1 (activates)
   Reference hsa05200+3479
- PDGFA/PDGFRA_complex: level 1 if sa973 = 1; otherwise 0
   inputs: PDGFA (activates)
   Reference hsa04010+5154
- RANK/RANKL_complex: level 1 if sa1694 = 1; otherwise 0
   inputs: RANK (activates)
- IL6/IL6R_complex: level 1 if sa1242 = 1; otherwise 0
   inputs: IL6_Extracellular Space (activates)
- IL18R/IL18_complex: level 1 if sa1311 = 1; otherwise 0
   inputs: IL18 (activates)
- IL1B/IL1R1_complex: level 1 if sa1325 = 1 and sa982 = 1; otherwise 0
   inputs: IL1B_Extracellular Space (activates), IL1R1 (activates)
- WNT/FRIZZLED_complex: level 1 if sa1332 = 1; otherwise 0
   inputs: WNT5A (activates)
   IPA
- IL17/IL17R_complex: level 1 if sa1329 = 1; otherwise 0
   inputs: IL17A_Extracellular Space (activates)
   Reference hsa04657+5970
- NFKB/N_complex: level 1 if csa79 = 1; otherwise 0
   inputs: NFKB_complex (activates)
   Reference hsa04602+4792 Reference hsa04064+4790
- IRAK1/IRAK4_complex: level 1 if sa1485 = 1 and sa9 = 1 and csa1 = 1; otherwise 0
   inputs: IRAK1 (activates), IRAK4 (activates), TIRAP/MYD88_complex (activates)
- TAB1/TAB2/TRAF6_complex: level 1 if (sa1485 = 1 or sa9 = 1) and csa93 = 1 and sa1361 = 1; otherwise 0
   inputs: TAB1/TAB2_complex (activates), TRAF6_phosphorylated (activates), IRAK1 (activates), IRAK4 (activates)
   br/>Reference hsa04010+7189
- TICAM1/TICAM2_complex: level 1 if csa44 = 1; otherwise 0
   inputs: LY96/TLR2,4_complex (activates)
   Reference hsa04064+353376 Reference hsa04064+148022
- FRIZZLED/LRP1,5,6/WNT_complex: level 1 if sa1800 = 0; otherwise 0
   inputs: SFRP5 (inhibits)
   IPA
- KLRK1/HCST/MICB_complex: level 1 if csa41 = 1 and sa968 = 1; otherwise 0
   inputs: KLRK1/HCST_complex (activates), MICB (activates)
- MTORC1_complex: level 1 if sa313 = 1; otherwise 0
   inputs: AKT2_phosphorylated (activates)
- ca2+/CALM_complex: level 1 if sa1397 = 1 and sa1666 = 1; otherwise 0
   inputs: ca2+_ion (activates), CALM1 (activates)
   IPA
- TRAF2/TRAF5_complex: level 1 if sa1682 = 1; otherwise 0
   inputs: TRADD_phosphorylated (activates)
   Reference hsa04668+8717
- IL6/IL6ST_complex: level 1 if sa1242 = 1; otherwise 0
   inputs: IL6_Extracellular Space (activates)
- SHP2/GRB2_complex: level 1 if sa305 = 1 and sa306 = 1; otherwise 0
   inputs: PTPN11_phosphorylated (activates), GRB2 (activates)
- CXCR4/CXCL12_complex: level 1 if sa1103 = 1; otherwise 0
   inputs: CXCL12 (activates)
- STAT1/STAT2_complex: level 1 if sa759 = 1 and sa1759 = 1; otherwise 0
   inputs: STAT1_phosphorylated_Cytoplasm (activates), STAT2 (activates)
   PMID 25630235, PMID 24362405
- ISGF3_complex: level 1 if csa103 = 1 and sa1738 = 1; otherwise 0
   inputs: STAT1/STAT2_complex (activates), IRF9 (activates)
   PMID 25630235, PMID 24362405
- IRAK4: level 1 if sa9 = 1 and sa54 = 1; otherwise 0
   inputs: IRAK4 (activates), MYD88 (activates)
   Reference hsa04010+3654
- MYD88: level 1 if (sa741 = 1 or csa45 = 1 or csa70 = 1) and sa54 = 1; otherwise 0
   inputs: MYD88 (activates), TLR5 (activates), IL1A/IL1R1_complex (activates), IL1B/IL1R1_complex (activates)
   Reference hsa04620+4615 Ingenuity pathway analysis
- TICAM1: level 1 if sa67 = 1 and sa1504 = 1 and sa192 = 0; otherwise 0
   inputs: TICAM1 (activates), SARM1 (inhibits), TICAM2 (activates)
   PMID 18452992
   Reference hsa04620+353376
- TRAF3: level 1 if sa75 = 1 and sa67 = 1; otherwise 0
   inputs: TRAF3 (activates), TICAM1 (activates)
   PMID 18452992
   Reference hsa04620+148022 Reference hsa04620+7187
- FADD: level 1 if (csa1 = 1 or sa315 = 1 or csa76 = 1 or csa99 = 1) and sa93 = 1; otherwise 0
   inputs: FADD (activates), TIRAP/MYD88_complex (activates), CASP8AP2 (activates), FAS/FASL_complex (activates), TRAF2/TRAF5_complex (activates)
   Reference hsa04620+8772 Reference hsa04668+8772
- CASP8: level 1 if sa95 = 1 and sa93 = 1; otherwise 0
   inputs: CASP8 (activates), FADD (activates)
   Reference hsa04620+8772
- MAP3K1_phosphorylated: level 1 if sa112 = 1 or sa332 = 1; otherwise 0
   inputs: MAP4K4_phosphorylated (activates), RAC1,2 (activates)
   Reference hsa04010+4214
- MAP2K4_phosphorylated: level 1 if sa114 = 1 or sa332 = 1; otherwise 0
   inputs: MAP3K1_phosphorylated (activates), RAC1,2 (activates)
   Reference hsa04010+6416
- MAPK8_phosphorylated: level 1 if (sa116 = 1 or sa897 = 1 or sa1213 = 1 or sa300 = 1 or sa332 = 1) and csa17 = 1; otherwise 0
   inputs: MAPK3_complex (activates), MAP2K4_phosphorylated (activates), RAP1B_phosphorylated (activates), MAP2K7_phosphorylated (activates), MAP3K5 (activates), RAC1,2 (activates)
   Reference hsa04010+5879
- MAP2K6_phosphorylated: level 1 if csa5 = 1 or sa114 = 1 or sa1451 = 1 or sa300 = 1 or sa332 = 1; otherwise 0
   inputs: TAB1/TAB2/TAK1_complex (activates), MAP3K1_phosphorylated (activates), MAP3K7_phosphorylated (activates), MAP3K5 (activates), RAC1,2 (activates)
   Reference hsa04912+5606
- MAPK14_phosphorylated: level 1 if (sa126 = 1 or sa371 = 1) and sa272 = 0; otherwise 0
   inputs: MAP2K6_phosphorylated (activates), MAP2K3_phosphorylated (activates), MAPK1_phosphorylated (inhibits)
   PMID 11842088, PMID 18481201
   Reference hsa04010+1432
- RUNX1_Nucleus: level 1 if sa1365 = 1; otherwise 0
   inputs: RUNX1_Cytoplasm (activates)
- JUNB: level 1 if sa182 = 1; otherwise 0
   inputs: JUNB_rna (activates)
- CCL4_rna: level 1 if sa1672 = 1; otherwise 0
   inputs: IRF5_Nucleus (activates)
   Reference hsa04620+3663
- IL6_rna: level 1 if sa1153 = 1 and csa80 = 1 and sa1524 = 1 and sa1372 = 1 and sa1124 = 0; otherwise 0
   inputs: YY1 (activates), NFKB/N_complex (activates), FOS_Nucleus (activates), JUN_phosphorylated (activates), MIR451A_rna (inhibits)
   Reference hsa04657+2353
- NFKBIA_rna: level 1 if sa1373 = 1 and sa1372 = 1 and csa80 = 1; otherwise 0
   inputs: CREB1_phosphorylated (activates), JUN_phosphorylated (activates), NFKB/N_complex (activates)
   Reference hsa04668+4792 Reference hsa046064+4792
- PTGS2_rna: level 1 if sa1506 = 1; otherwise 0
   inputs: NFAT5_phosphorylated (activates)
- TRAF1_rna: level 1 if csa80 = 1; otherwise 0
   inputs: NFKB/N_complex (activates)
   PMID 9733516
- TNFAIP3_rna: level 1 if csa80 = 1; otherwise 0
   inputs: NFKB/N_complex (activates)
- MAP3K14_phosphorylated: level 1 if csa5 = 1 or sa1451 = 1; otherwise 0
   inputs: TAB1/TAB2/TAK1_complex (activates), MAP3K7_phosphorylated (activates)
   Reference hsa04621+257397 Reference hsa04010+9020
- MIR155_rna: level 1 if sa1371 = 0; otherwise 0
   inputs: DYNLRB1 (inhibits)
   PMID 18383392
- MMP3_rna: level 1 if sa199 = 0; otherwise 0
   inputs: MIR155_rna (inhibits)
- MMP1_rna: level 1 if sa839 = 1 and sa199 = 0; otherwise 0
   inputs: MIR155_rna (inhibits), ETS1_phosphorylated (activates)
   PMID 26404854
- CCNA2: level 1 if sa210 = 1 and sa209 = 0; otherwise 0
   inputs: CCNA2 (activates), CDKN1A (inhibits)
   Reference hsa04110+890
- CCND2: level 1 if sa211 = 1 and sa117 = 1 and sa209 = 0; otherwise 0
   inputs: CCND2 (activates), CDKN1A (inhibits), MAPK8_phosphorylated (activates)
   Reference hsa04115+894
- PDE4B: level 1 if sa178 = 1; otherwise 0
   inputs: PDE4B_rna (activates)
- MAP3K8_phosphorylated: level 1 if (sa313 = 1 or csa16 = 1) and csa19 = 1; otherwise 0
   inputs: NFKB1/MAP3K8_complex (activates), AKT2_phosphorylated (activates), IKK_complex (activates)
   Reference hsa04620+1326
- NFKB1: level 1 if (sa313 = 1 or csa16 = 1) and csa19 = 1; otherwise 0
   inputs: NFKB1/MAP3K8_complex (activates), AKT2_phosphorylated (activates), IKK_complex (activates)
   Reference hsa04620+1326
- MAP2K1_phosphorylated: level 1 if sa265 = 1 or sa358 = 1 or sa917 = 1 or sa1628 = 1 or sa1451 = 1 or csa5 = 1; otherwise 0
   inputs: MAP3K8_phosphorylated (activates), RAF1_phosphorylated (activates), PRKCD (activates), BRAF_phosphorylated (activates), MAP3K7_phosphorylated (activates), TAB1/TAB2/TAK1_complex (activates)
   Reference hsa04620+1326 Reference hsa04010+673
- MAPK1_empty: level 1 if sa272 = 1 and sa627 = 0; otherwise 0
   inputs: MAPK1_phosphorylated (activates), DUSP4 (inhibits)
   Reference hsa04010+11072
- MAPK1_phosphorylated: level 1 if (sa270 = 1 or sa911 = 1 or sa378 = 1 or sa1131 = 1 or sa298 = 1) and sa271 = 1; otherwise 0
   inputs: MAPK1_empty (activates), MAP2K1_phosphorylated (activates), PRKACG (activates), MAP2K2_phosphorylated (activates), cGAS (activates), TRAF2 (activates)
   Reference hsa04010+5594
- FOS_Cytoplasm: level 1 if (sa272 = 1 or sa761 = 1 or sa117 = 1 or sa1207 = 1) and sa273 = 1; otherwise 0
   inputs: FOS_Cytoplasm (activates), MAPK1_phosphorylated (activates), SRF (activates), MAPK8_phosphorylated (activates), MAPK3_phosphorylated (activates)
   Reference hsa04620+2353
- RIPK2: level 1 if sa275 = 1 and sa1109 = 1; otherwise 0
   inputs: RIPK2 (activates), NOD2 (activates)
   Reference hsa04621+64127
- BCL2A1_rna: level 1 if csa80 = 1; otherwise 0
   inputs: NFKB/N_complex (activates)
- TRAF6_rna: level 1 if sa291 = 0; otherwise 0
   inputs: MIR146A_rna (inhibits)
- IRAK1_rna: level 1 if sa291 = 0; otherwise 0
   inputs: MIR146A_rna (inhibits)
- TRAF2: level 1 if sa298 = 1 and csa45 = 1; otherwise 0
   inputs: TRAF2 (activates), IL1A/IL1R1_complex (activates)
   Reference hsa04010+7186
- MAP3K5: level 1 if (sa828 = 1 or sa298 = 1 or sa332 = 1) and sa300 = 1; otherwise 0
   inputs: MAP3K5 (activates), DAXX (activates), TRAF2 (activates), RAC1,2 (activates)
   Reference hsa04010+4217
- PTPN11_phosphorylated: level 1 if (csa39 = 1 or sa941 = 1) and sa1046 = 0; otherwise 0
   inputs: FGF1/FGFR1_complex (activates), GAB2_phosphorylated (activates), actived_H_2_O_2_simple_molecule (inhibits)
   Reference hsa04670+4689
- GRB2: level 1 if (sa777 = 1 or csa49 = 1 or csa39 = 1 or csa38 = 1 or csa91 = 1 or sa922 = 1 or csa55 = 1) and sa306 = 1; otherwise 0
   inputs: GRB2 (activates), SHC2_phosphorylated (activates), EGF/EGFR_complex (activates), FGF1/FGFR1_complex (activates), FYN/CD3E_complex (activates), KLRK1/HCST/MICB_complex (activates), CD28 (activates), IGF1/IGF1R_complex (activates)
   Reference hsa04012+2885
- PIK3R5_phosphorylated: level 1 if (sa308 = 1 or sa824 = 1 or csa49 = 1 or csa39 = 1 or sa845 = 1 or csa91 = 1 or sa735 = 1 or sa731 = 1 or sa922 = 1 or csa42 = 1 or sa941 = 1 or sa756 = 1 or sa332 = 1 or sa330 = 1 or sa1019 = 1 or sa298 = 1 or sa1706 = 1) and sa873 = 0; otherwise 0
   inputs: GAB1 (activates), CSK (activates), EGF/EGFR_complex (activates), FGF1/FGFR1_complex (activates), GNB1 (activates), KLRK1/HCST/MICB_complex (activates), ZAP70_phosphorylated (activates), CD19 (activates), CD28 (activates), PDGFA/PDGFRA_complex (activates), GAB2_phosphorylated (activates), LCK (inhibits), JAK3 (activates), RAC1,2 (activates), NRAS (activates), GNAI3 (activates), TRAF2 (activates), JAK1 (activates)
   PMID 9461588
   Reference hsa04012+23533
- AKT2: level 1 if sa1386 = 1; otherwise 0
   inputs: AKT2_rna (activates)
- AKT2_phosphorylated: level 1 if (sa858 = 1 or sa1131 = 1 or sa954 = 1) and sa312 = 1 and sa314 = 0; otherwise 0
   inputs: AKT2 (activates), PP2A (inhibits), ILK (activates), cGAS (activates), PI3,4,5-P_3_simple_molecule (activates)
   Reference hsa04510+208 Reference hsa04151+208
- SOS1: level 1 if (csa49 = 1 or csa39 = 1 or csa101 = 1) and sa328 = 1; otherwise 0
   inputs: SOS1 (activates), EGF/EGFR_complex (activates), FGF1/FGFR1_complex (activates), SHP2/GRB2_complex (activates)
   Reference hsa04012+6654
- NRAS: level 1 if (sa328 = 1 or sa898 = 1 or sa1317 = 1 or sa1019 = 1) and sa330 = 1; otherwise 0
   inputs: NRAS (activates), SOS1 (activates), RASGRP3 (activates), SRC_phosphorylated (activates), GNAI3 (activates)
   Reference hsa04010+3265
- RAC1,2: level 1 if (sa725 = 1 or sa826 = 1 or csa44 = 1 or sa926 = 1 or csa53 = 1 or sa330 = 1) and sa332 = 1 and sa421 = 0 and sa904 = 0; otherwise 0
   inputs: RAC1,2 (activates), VAV1,2_phosphorylated (activates), PTK2B_phosphorylated (activates), LY96/TLR2,4_complex (activates), RHOA (inhibits), PLXNB1 (inhibits), CTNND1 (activates), DOCK2/CRKL_complex (activates), NRAS (activates)
   Reference hsa04620+5879
- MAPKAPK2_phosphorylated: level 1 if sa127 = 1; otherwise 0
   inputs: MAPK14_phosphorylated (activates)
   Reference hsa04010+9261
- RAF1_phosphorylated: level 1 if csa53 = 1 or sa385 = 1 or sa891 = 1 or sa897 = 1; otherwise 0
   inputs: DOCK2/CRKL_complex (activates), YWHAQ (activates), PRKCH (activates), RAP1B_phosphorylated (activates)
   Reference hsa04010+5894
- MAP2K3_phosphorylated: level 1 if sa114 = 1 or sa918 = 1 or csa5 = 1 or sa300 = 1 or sa332 = 1; otherwise 0
   inputs: MAP3K1_phosphorylated (activates), MAP3K2,3,4 (activates), TAB1/TAB2/TAK1_complex (activates), MAP3K5 (activates), RAC1,2 (activates)
   Reference hsa04912+5606 Ingenuity database (TAB1/TAB2/TAK1)
- RPS6KA5: level 1 if sa373 = 1; otherwise 0
   inputs: RPS6KA5 (activates)
- MAP2K2_phosphorylated: level 1 if sa358 = 1 or sa265 = 1 or sa917 = 1 or sa1628 = 1; otherwise 0
   inputs: RAF1_phosphorylated (activates), MAP3K8_phosphorylated (activates), PRKCD (activates), BRAF_phosphorylated (activates)
   Reference hsa04010+5605 Reference hsa04010+673
- ARHGEF2: level 1 if sa389 = 1; otherwise 0
   inputs: ARHGEF2 (activates)
   PMID 19290479
- YAP1_phosphorylated: level 1 if sa313 = 1; otherwise 0
   inputs: AKT2_phosphorylated (activates)
   PMID 19290479
- RHOA: level 1 if (sa711 = 1 or sa712 = 1 or sa725 = 1 or sa891 = 1 or sa389 = 1) and sa421 = 1 and sa1005 = 0; otherwise 0
   inputs: RHOA (activates), ARHGDIB (activates), ARHGEF1 (activates), VAV1,2_phosphorylated (activates), PRKCH (activates), ARHGAP35_phosphorylated (inhibits), ARHGEF2 (activates)
   Reference hsa04062+387
- PLA2G2A_phosphorylated: level 1 if sa272 = 1 or sa1019 = 1; otherwise 0
   inputs: MAPK1_phosphorylated (activates), GNAI3 (activates)
   Reference hsa04010+100137049
- RPS6KB1_phosphorylated: level 1 if sa313 = 1 or csa95 = 1; otherwise 0
   inputs: AKT2_phosphorylated (activates), MTORC1_complex (activates)
   Reference hsa04666+6198
- FOXO1_phosphorylated: level 1 if sa313 = 0; otherwise 0
   inputs: AKT2_phosphorylated (inhibits)
   Reference hsa04910+2308
- BCL2L11_rna: level 1 if sa685 = 1 and sa1671 = 1; otherwise 0
   inputs: FOXO1_phosphorylated (activates), FOXO3 (activates)
   Reference hsa04068+10018
- FASL_rna: level 1 if sa685 = 1; otherwise 0
   inputs: FOXO1_phosphorylated (activates)
- YWHAQ_rna: level 1 if sa685 = 1; otherwise 0
   inputs: FOXO1_phosphorylated (activates)
- TP53_phosphorylated_Cytoplasm: level 1 if sa1006 = 0; otherwise 0
   inputs: MDM2_phosphorylated (inhibits)
   Reference hsa04115+4193
- BAX_rna: level 1 if sa1366 = 1 and sa1370 = 1; otherwise 0
   inputs: TP53_phosphorylated_Nucleus (activates), TP73_phosphorylated (activates)
   Reference hsa04115+7157
- PMAIP1_rna: level 1 if sa1366 = 1; otherwise 0
   inputs: TP53_phosphorylated_Nucleus (activates)
- TNFRSF10A_rna: level 1 if sa1366 = 1; otherwise 0
   inputs: TP53_phosphorylated_Nucleus (activates)
- TNFRSF10B_rna: level 1 if sa1366 = 1; otherwise 0
   inputs: TP53_phosphorylated_Nucleus (activates)
   Reference hsa04115+7157
- BCL2_phosphorylated: level 1 if sa272 = 1 and sa1302 = 0; otherwise 0
   inputs: MAPK1_phosphorylated (activates), BAD_phosphorylated (inhibits)
   Reference hsa04510+596
- VAV1,2_phosphorylated: level 1 if (sa729 = 1 or csa32 = 1 or sa731 = 1) and sa727 = 1; otherwise 0
   inputs: VAV1,2 (activates), LCP2_phosphorylated (activates), ICAM/ITGB2/ITGAL_complex (activates), CD19 (activates)
   Reference hsa04670+10451 Reference hsa04662+930 Reference hsa04650+3937
- VAV1,2: level 1 if sa725 = 1 and sa1026 = 1 and csa64 = 0; otherwise 0
   inputs: VAV1,2_phosphorylated (activates), CD72/PTPN6_complex (inhibits), TXK (activates)
   Reference hsa04670+7294 Reference hsa04650+7409
- LCP2_phosphorylated: level 1 if sa874 = 1 and sa735 = 1; otherwise 0
   inputs: LCP2 (activates), ZAP70_phosphorylated (activates)
   Reference hsa04660+3937
- TYROBP_phosphorylated: level 1 if sa734 = 1; otherwise 0
   inputs: LCK_phosphorylated (activates)
   Reference hsa04650+7305
- ZAP70_phosphorylated: level 1 if sa737 = 1 and sa733 = 1; otherwise 0
   inputs: ZAP70 (activates), TYROBP_phosphorylated (activates)
   Reference hsa04650+7305
- ZAP70: level 1 if sa735 = 1 and csa64 = 0; otherwise 0
   inputs: ZAP70_phosphorylated (activates), CD72/PTPN6_complex (inhibits)
   Reference hsa04660+7535
- TSC2_phosphorylated: level 1 if sa313 = 0; otherwise 0
   inputs: AKT2_phosphorylated (inhibits)
   Reference hsa04666+6198
- TGFB1: level 1 if sa745 = 1 and sa936 = 0 and sa875 = 0; otherwise 0
   inputs: TGFB1 (activates), LTBP1 (inhibits), LEFTY2 (inhibits)
   Reference hsa04010+7040
- JAK3: level 1 if (csa54 = 1 or csa63 = 1) and sa756 = 1 and csa52 = 0; otherwise 0
   inputs: JAK3 (activates), CXCR6/ARRB1_complex (activates), CXCR4/CXCL12_complex (activates), PVRL1,3/PTPRC_complex (inhibits)
   PMID 11994288
   Reference hsa04062+3717
- STAT1_phosphorylated_Cytoplasm: level 1 if (sa1253 = 1 or sa756 = 1) and sa305 = 0; otherwise 0
   inputs: PTPN11_phosphorylated (inhibits), JAK2_phosphorylated (activates), JAK3 (activates)
   PMID 12270932, PMID 11673558
   Reference hsa05140+6772
- SMAD7: level 1 if sa763 = 1 and csa51 = 1; otherwise 0
   inputs: SMAD7 (activates), TGFB1/TGFBR1_complex (activates)
- RDX: level 1 if (sa770 = 1 or sa421 = 1) and sa769 = 1; otherwise 0
   inputs: RDX (activates), SLC9A1 (activates), RHOA (activates)
   Reference hsa04810+4478
- SHC2_phosphorylated: level 1 if csa42 = 1 or csa49 = 1 or sa735 = 1 or sa824 = 1 or csa38 = 1; otherwise 0
   inputs: PDGFA/PDGFRA_complex (activates), EGF/EGFR_complex (activates), ZAP70_phosphorylated (activates), CSK (activates), FYN/CD3E_complex (activates)
   Reference hsa04012+25759
- FYN: level 1 if csa38 = 1 and csa52 = 1; otherwise 0
   inputs: FYN/CD3E_complex (activates), PVRL1,3/PTPRC_complex (activates)
   Reference hsa04660+2534
- RPS6KA1_phosphorylated: level 1 if sa272 = 1 or sa920 = 1; otherwise 0
   inputs: MAPK1_phosphorylated (activates), MAPK7 (activates)
   Reference hsa04722+27330
- CRKL_phosphorylated: level 1 if csa49 = 1 or sa308 = 1; otherwise 0
   inputs: EGF/EGFR_complex (activates), GAB1 (activates)
   Reference hsa04012+1398
- PHKA2: level 1 if sa790 = 1 and sa794 = 0; otherwise 0
   inputs: PHKA2_phosphorylated (activates), PP1R3B (inhibits)
   Reference hsa04910+5256
- PHKA2_phosphorylated: level 1 if sa789 = 1 and sa788 = 1; otherwise 0
   inputs: PHKA2 (activates), CALM1,3_phosphorylated (activates)
   Reference hsa04020+5255
- PPP3CB: level 1 if sa791 = 1 and sa788 = 1; otherwise 0
   inputs: PPP3CB (activates), CALM1,3_phosphorylated (activates)
   Reference hsa04720+11261
- CALM1,3: level 1 if sa788 = 1 and sa794 = 0; otherwise 0
   inputs: CALM1,3_phosphorylated (activates), PP1R3B (inhibits)
   Reference hsa04910+163688
- PYGB_phosphorylated: level 1 if sa788 = 1 or sa790 = 1; otherwise 0
   inputs: CALM1,3_phosphorylated (activates), PHKA2_phosphorylated (activates)
   Reference hsa04910+5834
- ABL1: level 1 if (sa786 = 1 or sa836 = 1) and sa820 = 1; otherwise 0
   inputs: ABL1 (activates), CRKL_phosphorylated (activates), EPHA4 (activates)
   Reference hsa04360+25
- CSK: level 1 if (csa32 = 1 or csa47 = 1) and sa824 = 1; otherwise 0
   inputs: CSK (activates), ICAM/ITGB2/ITGAL_complex (activates), FN1/ITGAV_complex (activates)
   Reference hsa04810+1445
- PTK2B_phosphorylated: level 1 if sa824 = 1 or csa32 = 1; otherwise 0
   inputs: CSK (activates), ICAM/ITGB2/ITGAL_complex (activates)
   Reference hsa04650+2185
- DAXX: level 1 if sa828 = 1 and csa51 = 1; otherwise 0
   inputs: DAXX (activates), TGFB1/TGFBR1_complex (activates)
   Reference hsa04010+1616
- DDIT3_phosphorylated: level 1 if sa127 = 1; otherwise 0
   inputs: MAPK14_phosphorylated (activates)
   Reference hsa04010+1649
- ELK1_phosphorylated: level 1 if sa117 = 1 or sa272 = 1; otherwise 0
   inputs: MAPK8_phosphorylated (activates), MAPK1_phosphorylated (activates)
   Reference hsa04010+2002
- ETS1_phosphorylated: level 1 if sa272 = 1; otherwise 0
   inputs: MAPK1_phosphorylated (activates)
   Reference hsa05211+2113
- ILK: level 1 if sa858 = 1 and sa954 = 1; otherwise 0
   inputs: ILK (activates), PI3,4,5-P_3_simple_molecule (activates)
   Reference hsa04510+3611
- IQGAP2: level 1 if sa859 = 1 and sa332 = 1; otherwise 0
   inputs: IQGAP2 (activates), RAC1,2 (activates)
   Reference hsa04810+10788
- IRF5_Cytoplasm: level 1 if sa861 = 1 and sa1361 = 1; otherwise 0
   inputs: IRF5_Cytoplasm (activates), TRAF6_phosphorylated (activates)
   Reference hsa04620+3663
- JUND_phosphorylated: level 1 if sa117 = 1; otherwise 0
   inputs: MAPK8_phosphorylated (activates)
   Reference hsa04010+3727
- LCK: level 1 if sa734 = 1 and csa52 = 0; otherwise 0
   inputs: LCK_phosphorylated (activates), PVRL1,3/PTPRC_complex (inhibits)
   Reference hsa04660+3932
- LCP2: level 1 if sa729 = 1 and sa305 = 0; otherwise 0
   inputs: LCP2_phosphorylated (activates), PTPN11_phosphorylated (inhibits)
   Reference hsa04650+3937
- PIP4K2B: level 1 if sa889 = 1 and sa332 = 1; otherwise 0
   inputs: PIP4K2B (activates), RAC1,2 (activates)
   Reference hsa04810+200576
- PARD3: level 1 if sa895 = 1 and csa52 = 1; otherwise 0
   inputs: PARD3 (activates), PVRL1,3/PTPRC_complex (activates)
   Reference hsa04520+56288
- RAP1B_phosphorylated: level 1 if sa911 = 1 or sa1015 = 1; otherwise 0
   inputs: PRKACG (activates), RAPGEF1 (activates)
   Reference hsa04010+5906
- RASGRP3: level 1 if sa898 = 1 and sa328 = 1; otherwise 0
   inputs: RASGRP3 (activates), SOS1 (activates)
   Reference hsa04662+25780
- RB1_phosphorylated: level 1 if csa31 = 1 and sa1006 = 0; otherwise 0
   inputs: CCNB1/CDC2_complex_Cytoplasm_1 (activates), MDM2_phosphorylated (inhibits)
   Reference hsa04110+5925
- PLCB2: level 1 if (sa845 = 1 or sa1019 = 1) and sa902 = 1; otherwise 0
   inputs: PLCB2 (activates), GNB1 (activates), GNAI3 (activates)
   Reference hsa04742+5330
- MYL6,9: level 1 if csa96 = 1; otherwise 0
   inputs: ca2+/CALM_complex (activates)
   Reference hsa04270+10398
- PRKACG: level 1 if sa911 = 1 and sa914 = 1; otherwise 0
   inputs: PRKACG (activates), active_cAMP_simple_molecule (activates)
   Reference hsa04010+5568
- ADCY7: level 1 if sa913 = 1 and sa1019 = 0; otherwise 0
   inputs: ADCY7 (activates), GNAI3 (inhibits)
   Reference hsa04062+2773
- active_cAMP_simple_molecule: level 1 if sa1014 = 1 and sa1013 = 0; otherwise 0
   inputs: cAMP_simple_molecule (activates), PDE3A_phosphorylated (inhibits)
- PXN: level 1 if sa923 = 1 and sa786 = 1; otherwise 0
   inputs: PXN (activates), CRKL_phosphorylated (activates)
   Reference hsa04510+5829